# Cerebral autosomal dominant arteriopathy with subcortical infarcts and leucoencephalopathy
KEGG disease H00536
Also called: CADASIL
Category: Congenital malformation

Cerebral autosomal dominant arteriopathy with subcortical infarcts and leucoencephalopathy (CADASIL) is a chronic cerebrovascular disorder characterized by recurrent ischemic attacks and frequent migraines associated with diffuse white-matter abnormalities. CADASIL is caused by mutations in the NOTCH3 gene.

Genes:
(CADASIL1) NOTCH3 (notch receptor 3)
(CADASIL2) HTRA1 (HtrA serine peptidase 1)

Pathways:
Notch signaling pathway (hsa04330)

Networks:
NOTCH signaling (nt06511)

Subgroups:
CADASIL

Classification:
Human diseases in ICD-11 classification > 08 Diseases of the nervous system > Cerebrovascular diseases > 8B22  Certain specified cerebrovascular diseases
Pathway-based classification of diseases > Signal transduction > nt06511  NOTCH signaling

Cross-references:
ICD-11: 8B22.C0
OMIM: 125310 616779

References:
Wang QK. Update on the molecular genetics of vascular anomalies. Lymphat Res Biol 3:226-33 (2005) doi:10.1089/lrb.2005.3.226
Joutel A. Pathogenesis of CADASIL: transgenic and knock-out mice to probe function and dysfunction of the mutated gene, Notch3, in the cerebrovasculature. Bioessays 33:73-80 (2011) doi:10.1002/bies.201000093
Joutel A et al. Notch3 mutations in CADASIL, a hereditary adult-onset condition causing stroke and dementia. Nature 383:707-10 (1996) PMID:8878478 [CADASIL1]
Verdura E et al. Heterozygous HTRA1 mutations are associated with autosomal dominant cerebral small vessel disease. Brain 138:2347-58 (2015) PMID:26063658 [CADASIL2]
